Deleted entry
EC 5.3.99.1
Class: Isomerases > Intramolecular oxidoreductases > Other intramolecular oxidoreductases

Comment:
* Deleted entry: hydroperoxide isomerase. Reaction due to combined action of EC 4.2.1.92 (hydroperoxide dehydratase) and EC 5.3.99.6 (allene-oxide cyclase)

History:
* EC 5.3.99.1 created 1972, deleted 1992
